# L748337
Type: synthetic organic

Targets:
- β1-adrenoceptor [ADRB1] (agonist, partial agonist; pEC50 6.2-6.4; human; PMID 20590599, 36495629)
- β1-adrenoceptor [ADRB1] (agonist, partial agonist; pKi 5.4-6.5; human; PMID 10411574, 20590599, 36495629)
- β1-adrenoceptor [ADRB1] (antagonist, partial agonist; pKi 5.4-6.5; human; PMID 10411574, 20590599)
- β1-adrenoceptor [ADRB1] (antagonist, partial agonist; pA2 6.5; human; PMID 36495629)
- β2-adrenoceptor [ADRB2] (agonist, partial agonist; pEC50 6.4; human; PMID 20590599, 36495629)
- β2-adrenoceptor [ADRB2] (agonist, partial agonist; pKi 6.5-7.1; human; PMID 10411574, 20590599, 36495629)
- β2-adrenoceptor [ADRB2] (agonist, partial agonist; pEC50 5.0; human)
- β2-adrenoceptor [ADRB2] (antagonist, partial agonist; pA2 7.1; human; PMID 36495629)
- β2-adrenoceptor [ADRB2] (antagonist, partial agonist; pKi 6.5-7.1; human; PMID 15655528, 10411574, 36495629)
- β3-adrenoceptor [ADRB3] (antagonist, partial agonist; pA2 8.2; human; PMID 36495629)
- β3-adrenoceptor [ADRB3] (antagonist, partial agonist, selective; pKi 8.0-8.6; human; PMID 10411574, 20590599, 24183974, 36495629)